Phytoene dehydrogenase, chloroplastic/chromoplastic (PDS, UniProt P28554)

Organism: Solanum lycopersicum
EC: 1.3.99.-

Function
This enzyme converts phytoene into zeta-carotene via the intermediary of phytofluene by the symmetrical introduction of two double bonds at the C-11 and C-11' positions of phytoene.

Reactions catalysed
Phytoene + Oxygen => 7,7',8,8',11,11',12,12'-Hexahydro-y,y-Carotene + 2 Water
7,7',8,8',11,11',12,12'-Hexahydro-y,y-Carotene + Oxygen => 7,7',8,8'-Tetrahydrolycopene + 2 Water